Organism: Homo sapiens
Source: CancerSEA, state

Members (88):
- ABL1, ADK, AGER, ASCL1, ASPM, BAX, BCL2, BMP10, BMPR1A, BMPR2, BUB1B, CCL5, CCNA2, CCNB1, CCND1, CD24, CD34, CD40, CD40LG, CD74, CD86, CDC20, CDK1, CTC1, CX3CL1, CYBA, DCT, DISC1, DLGAP5, DOCK7, EBI3, ESR1, FGF7, FGF9, FGFR1, FZD3, GINS1, HIF1A, HMGB1, HMGB2, ID2, ID4, IGF1, IGFBP2, IL13, IL18, IL2, IL23A, IL4, IRS2
- KIF14, LEF1, LHX5, MED1, MELK, MIF, MKI67, MYC, NRARP, NUMBL, OSR1, PDGFB, PRKD1, PTPRC, RACGAP1, RIPK2, SEMA5A, SLAMF1, SMO, STAT1, STAT5B, SYK, TBX1, TEK, TK1, TLR4, TNFRSF4, TNFSF4, TNFSF9, TOP2A, TP63, VEGFA, WNT1, WNT2, WNT3A, WNT7A, XBP1, ZNF335

Category: Proliferation